Reaction: coenzyme M + methanol = methyl-coenzyme M + H2O
Mass and charge balanced.
Compounds:
- coenzyme M (MNXM399; chebi:58319), C2H5O3S2, charge -1, SMILES O=S(=O)([O-])CCS
- methanol (MNXM729799; chebi:17790), CH4O, charge 0, SMILES [H]OC([H])([H])[H]
- methyl-coenzyme M (MNXM671; chebi:58286), C3H7O3S2, charge -1, SMILES CSCCS(=O)(=O)[O-]
- H2O (WATER; mnx:WATER), H2O, charge 0, SMILES [H]O[H]

The same reaction in each source database:
- BiGG: H2O H2O + Methylcoenzyme m = Methanol + Coenzyme m
- KEGG: Methanol + Coenzyme M <=> 2-(Methylthio)ethanesulfonate + H2O
- MetaCyc: methanol + coenzyme M <=> methyl-CoM + H2O
- ModelSEED: Methanol + CoM = H2O + Methyl CoM
- VMH: methanol + Coenzyme M => Water + Methyl Coenzyme M

Names: methanol:coenzyme M methyltransferase; Methanol: coenzyme M methyltransferase; MCMMT; R09098; [methyl-Co(III) methanol-specific corrinoid protein]:coenzyme M methyltransferase; methanol--corrinoid protein Co-methyltransferase
EC numbers: 2.1.1.-; 2.1.1.246 ([methyl-Co(III) methanol-specific corrinoid protein]:coenzyme M methyltransferase); 2.1.1.90 (methanol--corrinoid protein Co-methyltransferase)
Source identifiers: BiGG MCMMT, KEGG R09098, MetaCyc MTAMBARKMULTI-RXN, ModelSEED rxn10568, ModelSEED rxn15963, VMH MCMMT
MetaNetX MNXR101420
